MNXR199415: hydrogen:quinone oxidoreductase

Reaction: H2 + an electron-transfer quinone = an electron-transfer quinol
Mass and charge balanced.
EC numbers: 1.12.5.1 (hydrogen:quinone oxidoreductase)

The same reaction in each source database:
- MetaCyc RXN-22594: H2 + an electron-transfer quinone = an electron-transfer quinol
